Regulator: ATMIN (ATM interactor)
Species: Homo sapiens
Database: CollecTRI2
Regulator class: DNA-binding transcription factor
Content: signed links from curated resources and from text mining of abstracts (ExTRI2); counts in brackets are statements of an increase or a decrease

Activated targets (2):
- ATM (ATM serine/threonine kinase): ExTRI2 (4 up, 0 down); PMID 19001856, 28648892, 25262557, 21415597, 17525732
- DYNLL1 (dynein light chain LC8-type 1): ExTRI2 (6 up, 0 down); PMID 22167198, 29714690, 26832406, 25294941, 22891272, 24336747, 34273621

Targets with no sign in the literature, given a positive sign by the database's default rules (5):
- PKHD1 (PKHD1 ciliary IPT domain containing fibrocystin/polyductin): ExTRI2; PMID 30414501
- BCL2L11 (BCL2 like 11): ExTRI2; PMID 22891272
- PDGFRA (platelet derived growth factor receptor alpha): ExTRI2; PMID 26984279
- PARP1 (poly(ADP-ribose) polymerase 1): ExTRI2; PMID 36119811, 34148137
- KRAS (KRas proto-oncogene, GTPase): ExTRI2; PMID 28012797
